Organism: Homo sapiens
Cofactors: Pyridoxal 5'-phosphate
EC: 4.1.1.28

## Function
Catalyzes the decarboxylation of L-3,4-dihydroxyphenylalanine (DOPA) to dopamine, L-5-hydroxytryptophan to serotonin and L-tryptophan to tryptamine.

## Reactions catalysed
L-Dopa => Dopamine + Carbon dioxide
L-Dopa + Tetrahydrobiopterin + Oxygen => Dopamine + 4a-Hydroxytetrahydrobiopterin
L-Tyrosine => Tyramine + Carbon dioxide
5-Hydroxy-L-tryptophan => Serotonin + Carbon dioxide
5-Hydroxykynurenine => 5-Hydroxykynurenamine + Carbon dioxide
L-Tryptophan => Tryptamine + Carbon dioxide

Enzyme or complex: Aromatic-L-amino-acid decarboxylase (DDC, UniProt P20711)